EC 3.6.1.7: acylphosphatase (BRENDA) (part 2 of 4)
Reaction: an acylphosphate + H2O = a carboxylate + phosphate

Ramponi, G.; Nassi, P.; Cappugi, G.; Treves, C.; Manao, G. Purification and some molecular properties of horse liver acyl phosphatase (1972), Biochim. Biophys. Acta, 284, 485-496.
Organisms: Equus caballus
Natural substrates and products: 1,3-diphosphoglycerate + H2O -> 3-phosphoglycerate + phosphate (carbamoyl phosphate and 1,3-diphosphoglycerate can acylate and carbamylate some proteins, acyl phosphatase could prevent such acylation and carbamylation, exerting a regulatory role on the intracellular concentration of 1,3-diphosphoglycerate and carbamoyl phosphate); 1,3-diphosphoglycerate + H2O -> 3-phosphoglycerate + phosphate (possible physiological substrate); carbamoyl phosphate + H2O -> carbamate + phosphate (carbamoyl phosphate and 1,3-diphosphoglycerate can acylate and carbamylate some proteins, acyl phosphatase could prevent such acylation and carbamylation, exerting a regulatory role on the intracellular concentration of 1,3-diphosphoglycerate and carbamoyl phosphate); carbamoyl phosphate + H2O -> carbamate + phosphate (liver enzyme, carbamoyl phosphate can reach high concentrations in liver and its level may be partly controlled by acyl phosphatase); carbamoyl phosphate + H2O -> carbamate + phosphate (possible physiological substrate); carbamoyl phosphate and 1,3-diphosphoglycerate can acylate and carbamylate some proteins, acyl phosphatase could prevent such acylation and carbamylation, exerting a regulatory role on the intracellular concentration of 1,3-diphosphoglycerate and carbamoyl phosphate; possible role in regulating the glycolytic pathway, ureogenesis and pyrimidine biosynthesis
Substrates and products: 1,3-diphosphoglycerate + H2O -> 3-phosphoglycerate + phosphate; acetyl phosphate + H2O -> acetate + phosphate; acylphosphate + H2O -> carboxylate + phosphate (specifically catalyzes the hydrolysis of the carboxyl-phosphate bond of various acylphosphates); ATP + H2O -> ? (liver enzyme, no activity); benzoyl phosphate + H2O -> benzoate + phosphate; carbamoyl phosphate + H2O -> carbamate + phosphate; diphosphate + H2O -> 2 phosphate (liver enzyme, no activity); substrate specificity; specifically catalyzes the hydrolysis of the carboxyl-phosphate bond of various acylphosphates; acetyl-AMP: not a substrate; liver enzyme and muscle enzyme, no activity with acetyl-AMP, phosphoenolpyruvate and phosvitin; relative hydrolysis rates; p-nitrobenzoyl phosphate + H2O -> p-nitrobenzoate + phosphate; p-nitrophenyl phosphate + H2O -> p-nitrophenol + phosphate (liver enzyme, no activity at pH 5.3 and 10.4); phosphocreatine + H2O -> ? (liver enzyme, no activity)
Inhibitors (-): phosphate
Specific activity: 2800 µmol/min/mg (liver)
Source tissue: brain; liver; muscle
Subunits: monomer (liver, 1 * 8300, SDS-PAGE)
Molecular weight: 8300 Da (liver, gel filtration)
pH optimum: 5.3 (assay at)
Temperature optimum: 25 °C (assay at)
pH stability: liver enzyme is acid stable
Thermal stability: enzyme is thermostable
Stability: liver enzyme, stable to acid treatment; two acyl phosphatase activities in liver, one labile and the other acid, heat stable
Purification: liver

Shiokawa, H.; Noda, L. Isolation and crystallization of acyl phosphatase from rabbit muscle (1970), J. Biol. Chem., 245, 669-673.
Organisms: Oryctolagus cuniculus
Substrates and products: acetyl phosphate + H2O -> acetate + phosphate; acylphosphate + H2O -> carboxylate + phosphate (specifically catalyzes the hydrolysis of the carboxyl-phosphate bond of various acylphosphates)
Specific activity: 860 µmol/min/mg (muscle)
Source tissue: muscle
Molecular weight: 23500 Da (sedimentation equilibrium)
pH optimum: 5.4 (muscle, assay at)
pH stability: stable at acidic and neutral pH, somewhat unstable at alkaline pH; 3-5.4 (stable 12 h , 37°C); 9 (1 h, 2°C: 30% loss of activity)
Storage: -10°C, crystalline enzyme, 42% ammonium sulfate, stable for long periods, 1 year with no loss of activity
Organic solvents: Acetone (70% v/v, stable at -10°C for 3 h); Ethanol (unstable to); Methanol (unstable to)

Ramponi, G.; Guerritore, A.; Treves, C.; Nassi, P.; Baccari, V. Horse muscle acyl phosphatase: purification and some properties (1969), Arch. Biochem. Biophys., 130, 362-369.
Organisms: Equus caballus
Substrates and products: 1,3-diphosphoglycerate + H2O -> 3-phosphoglycerate + phosphate; acetyl phosphate + H2O -> acetate + phosphate; acylphosphate + H2O -> carboxylate + phosphate (specifically catalyzes the hydrolysis of the carboxyl-phosphate bond of various acylphosphates); ATP + H2O -> ? (muscle enzyme, very low activity); benzoyl phosphate + H2O -> benzoate + phosphate; carbamoyl phosphate + H2O -> carbamate + phosphate (muscle enzyme, poor substrate); diphosphate + H2O -> 2 phosphate (muscle enzyme, very low activity); substrate specificity; specifically catalyzes the hydrolysis of the carboxyl-phosphate bond of various acylphosphates; acetyl-AMP: not a substrate; liver enzyme and muscle enzyme, no activity with acetyl-AMP, phosphoenolpyruvate and phosvitin; p-nitrobenzoyl phosphate + H2O -> p-nitrobenzoate + phosphate; p-nitrophenyl phosphate + H2O -> p-nitrophenol + phosphate (muscle enzyme, very low activity at pH 5.3, no activity at pH 10.4); phosphocreatine + H2O -> ? (muscle enzyme, very low activity)
Specific activity: 3000-3200 µmol/min/mg (muscle)
Source tissue: muscle
Subunits: monomer
Molecular weight: 8450-10300 Da (muscle, low speed sedimentation equilibrium, Archibald method); 9400 Da (muscle, low speed sedimentation equilibrium, Archibald method); 9750 Da (muscle, gel filtration)
pH optimum: muscle, pI: 11.4; muscle enzyme is very basic protein; 5.3 (assay at)
Temperature optimum: 25 °C (assay at)
Purification: muscle

Raijman, L.; Grisolia, S.; Edelhoch, H. Further purification and properties of brain acyl phosphatase (1960), J. Biol. Chem., 235, 2340-2342.
Organisms: Bos taurus
Protein: bovine
Substrates and products: acetyl phosphate + H2O -> acetate + phosphate; acylphosphate + H2O -> carboxylate + phosphate (specifically catalyzes the hydrolysis of the carboxyl-phosphate bond of various acylphosphates); carbamoyl phosphate + H2O -> carbamate + phosphate
Activators (+): inosinic acid (brain enzyme, no effect up to 2.3 mM, 4.6 mM: 33% activation, further increase in concentration, does not produce further activation); papain (brain enzyme, slight, 15%, activation)
Inhibitors (-): adrenaline (brain enzyme, at high concentrations, 12.5 mM: 65% inhibition); dinitrophenol (brain enzyme, 0.25 mM: 50% inhibition); guanidine (brain enzyme, 5 M: 100% reversible inhibition, 95% of original activity is recovered upon lowering the guanidine concentration by dilution); brain enzyme, no inhibition by caffeine, inosinic acid, 0.5% trypsin and 1% papain; Pepsin (brain enzyme, 2%: inactivation); phosphate (brain enzyme 20 mM: 50-60% inhibition, 40 mM: 70-80% inhibition); thyroxine (brain enzyme, more inhibitory when preincubation is conducted at 16°C than at 25°C); Urea (brain enzyme, 5 M: 100% reversible inhibition, 95% of original activity is recovered upon lowering the urea concentration by dilution)
Ki: 0.25 mM for dinitrophenol (brain enzyme)
Specific activity: 2638 µmol/min/mg (brain)
Source tissue: brain
Subunits: monomer (brain enzyme, 1 * 13200, ultracentrifugation)
Molecular weight: 13200 Da (brain, ultracentrifugation)
pH optimum: 6 (assay at)
Temperature optimum: 27 °C (assay at)
pH stability: brain enzyme, stable over a wide pH range; 1.5-8.2 (brain enzyme, 24 h: no decrease of activity)
Thermal stability: enzyme is thermostable; 37 °C (brain enzyme, purified and dialyzed enzyme, 20 min, 27% inactivation, undialyzed enzyme: no inactivation); 80 °C (brain enzyme, partially purified, 15 min, pH 1: 100% activity retained, pH 7: 80-90% activity retained)
Stability: brain enzyme, stable to proteolytic enzymes
Organic solvents: Ethanol (unstable to); Methanol (unstable to)
Purification: brain

Thunnissen, M.M.; Taddei, N.; Liguri, G.; Ramponi, G.; Nordlund, P. Crystal structure of common type acylphosphatase from bovine testis (1997), Structure, 5, 69-79.
Organisms: Bos taurus
Protein: bovine
Reaction and mechanism: an acylphosphate + H2O = a carboxylate + phosphate (reaction mechanism)
Natural substrates and products: enzyme is thought to regulate metabolic processes in which acylphosphates are involved, such as glycolysis and production of ribonucleotides
Substrates and products: (Ca2+-Mg2+)-ATPase phosphorylated intermediate + H2O -> ? (phospho-aspartyl intermediate); acylphosphate + H2O -> carboxylate + phosphate (specifically catalyzes the hydrolysis of the carboxyl-phosphate bond of various acylphosphates); specifically catalyzes the hydrolysis of the carboxyl-phosphate bond of various acylphosphates; hydrolyzes specific only acylphosphates; specific phosphomonohydrolase activity
Source tissue: testis (common type enzyme)
Crystal structure: common-type enzyme, resolution of 1.8 A

Stefani, M.; Degl'Innocenti, D.; Berti, A.; Cappugi, G.; Manao, G.; Camici, G.; Ramponi, G. Purification and characterization of acylphosphatase erythrocyte isoenzyme from turkey muscle (1990), J. Protein Chem., 9, 633-640.
Organisms: Meleagris gallopavo
Protein: turkey; two isoenzymes: muscular isoenzyme, IM, and erythrocyte isoenzyme, IE
Reaction and mechanism: an acylphosphate + H2O = a carboxylate + phosphate (thermodynamic data)
Substrates and products: 1,3-diphosphoglycerate + H2O -> 3-phosphoglycerate + phosphate; acylphosphate + H2O -> carboxylate + phosphate (specifically catalyzes the hydrolysis of the carboxyl-phosphate bond of various acylphosphates); benzoyl phosphate + H2O -> benzoate + phosphate
Inhibitors (-): Cl- (muscular isoenzyme, Ki: 40.0 mM, erythrocyte isoenzyme, Ki: 31.0 mM); Phenylglyoxal (6 mM: inhibition, inhibition partially removed by 35 mM phosphate); phosphate (muscular isoenzyme, Ki: 2.8 mM, erythrocyte isoenzyme, Ki: 0.68 mM); Urea (8 M: 100% inhibition; 8 M: 100% reversibel inhibition, 60% reactivation in the absence of urea)
KM: kinetic data; 0.18 mM for benzoyl phosphate (erythrocyte isoenzyme); 1 mM for benzoyl phosphate (muscular isoenzyme)
Specific activity: 3500 µmol/min/mg (muscular isoenzyme); 9000 µmol/min/mg (erythrocyte isoenzyme)
Source tissue: muscle (skeletal muscle); muscle (erythrocyte isoenzyme)
Subunits: monomer (erythrocyte isoenzyme, 1 * 12750, SDS-PAGE)
Molecular weight: 12750 Da (SDS-PAGE); 12750 Da (erythrocyte isoenzyme); 13400 Da (muscular isoenzyme)
pH optimum: erythrocyte enzyme is a basic protein; 5.3 (muscular and erythrocyte isoenzyme)
Thermal stability: enzyme is thermostable; enzyme is thermostable, thermostability is pH-dependent, turkey enzyme is less unstable at higher pH values than horse enzyme
Stability: enzyme very sensitive to 8 M urea
Purification: muscle, erythrocyte isoenzyme
Names used: two isoenzymes in all tissues, organs, and cell types checked: 1. muscular isoenzyme, IM, and 2. erythrocyte isoenzyme, IE, on the basis of the cell-type in which they are mostly represented and from which they are purified for the first time

Berti, A.; Tremori, E.; Pazzagli, L.; Degl'Innocenti, D.; Camici, G.; Cappugi, G.; Manao, G.; Ramponi, G. Rat muscle acylphosphatase: purification, amino sequence, and immunological characterization (1991), J. Protein Chem., 10, 91-102.
Organisms: Rattus norvegicus
Protein: two isoenzymes: skeletal muscle type and erythrocyte type
Substrates and products: 1,3-diphosphoglycerate + H2O -> 3-phosphoglycerate + phosphate; acylphosphate + H2O -> carboxylate + phosphate (specifically catalyzes the hydrolysis of the carboxyl-phosphate bond of various acylphosphates); benzoyl phosphate + H2O -> benzoate + phosphate; carbamoyl phosphate + H2O -> carbamate + phosphate; specific phosphomonohydrolase activity
Inhibitors (-): phosphate (competitive inhibition, Ki: 3 mM)
KM: 0.3 mM for benzoyl phosphate
Specific activity: 3281 µmol/min/mg (skeletal muscle, erythrocyte type enzyme)
Source tissue: muscle (skeletal muscle)
Post-translational modification: side-chain modification (skeletal muscle, acetylated at the NH2-terminus, Ac-Ala as the NH2-terminal residue)
Subunits: monomer (1 * 11000, SDS-PAGE)
Molecular weight: 11000 Da (SDS-PAGE)
pH optimum: acidic pH-optimum; 5.3 (assay at); 5.3 (pH-optimum)
Temperature optimum: 25 °C (assay at)
Purification: muscle, erythrocyte type enzyme
Names used: two isoenzymes: 1. skeletal muscle type, is present in skeletal muscle, heart, brain, liver, and in minor amounts in other tissues, 2. erythrocyte type, from red cells. The two isoenzymes clearly originated from a common ancestral gene, because about 56% of their amino acid positions in sequence are homologous

Nassi, P.; Marchetti, E.; Nediani, C.; Liguri, G.; Ramponi, G. Acylphosphatase induced modifications in the functional properties of erythrocyte membrane sodium pump (1993), Biochim. Biophys. Acta, 1147, 19-26.
Organisms: Homo sapiens
Protein: human; two isoenzymatic forms: one prevalent in skeletal and cardiac muscle, the other in red blood cells
Substrates and products: (Ca2+-Mg2+)-ATPase phosphorylated intermediate + H2O -> ? (erythrocyte type enzyme, acylphosphorylated intermediates from human erythrocyte membrane); 1,3-diphosphoglycerate + H2O -> 3-phosphoglycerate + phosphate; acylphosphate + H2O -> carboxylate + phosphate (specifically catalyzes the hydrolysis of the carboxyl-phosphate bond of various acylphosphates); benzoyl phosphate + H2O -> benzoate + phosphate; carbamoyl phosphate + H2O -> carbamate + phosphate; Na+/K+-ATPase phosphoenzyme intermediate + H2O -> ? (mechanism); Na+/K+-ATPase phosphoenzyme intermediate + H2O -> ? (acylphosphatase can actively hydrolyze Na+/K+-ATPase phosphoenzyme); Na+/K+-ATPase phosphoenzyme intermediate + H2O -> ? (acylphosphatase produces a modification in the stoichiometry of the ATP driven cation transport by the Na+,K+ pump); Na+/K+-ATPase phosphoenzyme intermediate + H2O -> ? (from erythrocyte membrane); Na+/K+-ATPase phosphoenzyme intermediate + H2O -> ? (acylphosphatase significantly enhances the rate of strophantidine-sensitive ATP hydrolysis, it uncouples erythrocyte membrane N+,K+ pump); Na+/K+-ATPase phosphoenzyme intermediate + H2O -> ? (acylphosphatase markedly affects the functional properties of Na+,K+ pump, notably the rate of ATP hydrolysis and of cation, Na+,Rb+, transport); Na+/K+-ATPase phosphoenzyme intermediate + H2O -> ? (acylphosphorylated phosphoenzyme intermediate, enzyme has a high affinity for this substrate); succinoyl phosphate + H2O -> succinate + phosphate
KM: 0.000147 mM for Na+/K+-ATPase phosphoenzyme intermediate (high affinity for this substrate)
Specific activity: 7500 µmol/min/mg (erythrocyte isoenzyme, substrate benzoyl phosphate, 25°C)
Localisation: cytoplasm
Source tissue: erythrocyte
Thermal stability: 100 °C (2 h: heat inactivation)
Purification: erythrocyte isoenzyme
Names used: two isoenzymatic forms: one prevalent in skeletal and cardiac muscle named muscle type, the other in red blood cells named erythrocyte or common type, even if both isoforms are expressed in all tissues

Pazzagli, L.; Ikram, U.K.; Liguri, G.; Taddei, N.; Gentilini, A.; Cecchi, C.; Manao, G.; Cappugi, G. Purification, kinetic properties and primary structure of bovine erythrocyte acylphosphatase (1993), Ital. J. Biochem., 42, 233-245.
Organisms: Bos taurus
Protein: bovine; two isoenzymes: muscular isoenzyme, IM, and erythrocyte isoenzyme, IE
Natural substrates and products: since acylphosphatase hydrolyzes the high-energy phosphorylated compounds its action is probably involved in the regulation of cell energy metabolism
Substrates and products: (Ca2+-Mg2+)-ATPase phosphorylated intermediate + H2O -> ?; 1,3-diphosphoglycerate + H2O -> 3-phosphoglycerate + phosphate; acetyl phosphate + H2O -> acetate + phosphate; acylphosphate + H2O -> carboxylate + phosphate (specifically catalyzes the hydrolysis of the carboxyl-phosphate bond of various acylphosphates); benzoyl phosphate + H2O -> benzoate + phosphate; carbamoyl phosphate + H2O -> carbamate + phosphate; Na+/K+-ATPase phosphoenzyme intermediate + H2O -> ?; succinoyl phosphate + H2O -> succinate + phosphate
Inhibitors (-): 2,3-diphosphoglycerate (erythrocyte isoenzyme, competitive inhibition, Ki: 0.24 mM); 3-phosphoglycerate (erythrocyte isoenzyme, competitive inhibition, Ki: 1.70 mM); Cl- (erythrocyte isoenzyme, competitive inhibition, Ki: 18.0 mM); phosphate (erythrocyte isoenzyme, competitive inhibition, Ki: 0.41 mM); phosphoenolpyruvate (erythrocyte isoenzyme, competitive inhibition, Ki: 0.21 mM)
KM: kinetic studies; kinetic characterization, kinetic data; 0.12 mM for benzoyl phosphate (erythrocyte enzyme); 4.23 mM for acetyl phosphate (erythrocyte enzyme)
kcat: 117 s-1 for benzoyl phosphate
Specific activity: 6800 µmol/min/mg (erythrocyte form isoenzyme)
Localisation: cytoplasm
Source tissue: erythrocyte (erythrocyte isoenzyme)
Post-translational modification: side-chain modification (erythrocyte isoenzyme, NH2-terminus is acetylated)
pH optimum: 5.2 (erythrocyte isoenzyme); 5.3 (assay at)
pH range: erythrocyte isoenzyme, retains activity over a broad range of pH values
Temperature optimum: 25 °C (assay at)
Purification: erythrocyte form isoenzyme
Names used: two isoenzymes in all tissues, organs, and cell types checked: 1. muscular isoenzyme, IM, and 2. erythrocyte isoenzyme, IE, on the basis of the cell-type in which they are mostly represented and from which they are purified for the first time

Nassi, P.; Nediani, C.; Fiorillo, C.; Marchetti, E.; Liguri, G.; Ramponi,G. Modifications induced by acylphosphatase in the functional properties of heart sarcolemma Na+,K+ pump (1994), FEBS Lett., 337, 109-113.
Organisms: Bos taurus
Protein: bovine; two isoenzymatic forms: one prevalent in skeletal and cardiac muscle, the other in red blood cells
Natural substrates and products: acylphosphatase increases the rate of Na+,K+-dependent ATP hydrolysis, acylphosphatase significantly stimulates the rate of ATP driven Na+ transport into sarcolemma vesicles: accelerrated hydrolysis of the phosphoenzyme may result in an enhanced activity of heart sarcolemma Na+,K+ pump, suggesting a potential role of acylphosphatase in the control of this active transport system
Substrates and products: (Ca2+-Mg2+)-ATPase phosphorylated intermediate + H2O -> ? (acylphosphorylated intermediates of Ca2+-ATPase from skeletal muscle sarcoplasmic reticulum and heart sarcolemma); 1,3-diphosphoglycerate + H2O -> 3-phosphoglycerate + phosphate; acylphosphate + H2O -> carboxylate + phosphate (specifically catalyzes the hydrolysis of the carboxyl-phosphate bond of various acylphosphates); benzoyl phosphate + H2O -> benzoate + phosphate; carbamoyl phosphate + H2O -> carbamate + phosphate; Na+/K+-ATPase phosphoenzyme intermediate + H2O -> ? (sarcolemma Na+,K+-ATPase phosphorylated intermediate); Na+/K+-ATPase phosphoenzyme intermediate + H2O -> ? (acylphosphatase significantly enhances the rate of strophantidine-sensitive ATP hydrolysis, it uncouples erythrocyte membrane N+,K+ pump); Na+/K+-ATPase phosphoenzyme intermediate + H2O -> ? (acylphosphatase hydrolyzes phosphoenzyme intermediate of heart sarcolemma Na+,K+-ATPase); Na+/K+-ATPase phosphoenzyme intermediate + H2O -> ? (acylphosphatase increases the rate of Na+,K+-dependent ATP hydrolysis, acylphosphatase significantly stimulates the rate of ATP driven Na+ transport into sarcolemma vesicles: accelerated hydrolysis of the phosphoenzyme may result in an enhanced activity of heart sarcolemma Na+,K+ pump, suggesting a potential role of acylphosphatase in the control of this active transport system); Na+/K+-ATPase phosphoenzyme intermediate + H2O -> ? (acylphosphorylated phosphoenzyme intermediate, enzyme has a high affinity for this substrate); succinoyl phosphate + H2O -> succinate + phosphate
KM: 0.000069 mM for Na+/K+-ATPase phosphoenzyme intermediate (cardiac muscle, phoshoenzyme intermediate of heart sarcolemma Na+,K+-ATPase)
Specific activity: 3650 µmol/min/mg (heart, cardiac muscle)
Localisation: cytoplasm
Source tissue: heart (cardiac muscle); muscle (cardiac muscle)
Thermal stability: 100 °C (2 h: heat inactivation)
Purification: heart, cardiac muscle
Names used: two isoenzymatic forms: one prevalent in skeletal and cardiac muscle named muscle type, the other in red blood cells named erythrocyte or common type, even if both isoforms are expressed in all tissues

Modesti, A.; Taddei, N.; Bucciantini, M.; Stefani, M.; Colombini, B.; Raugei, G.; Ramponi, G. Expression, purification, and characterization of acylphosphatase muscular isoenzyme as fusion protein with glutathione S-transferase (1995), Protein Expr. Purif., 6, 799-805.
Organisms: Homo sapiens
Protein: human; two different isoenzymes: skeletal muscle and erythrocyte enzyme
Substrates and products: 1,3-diphosphoglycerate + H2O -> 3-phosphoglycerate + phosphate; acylphosphate + H2O -> carboxylate + phosphate (specifically catalyzes the hydrolysis of the carboxyl-phosphate bond of various acylphosphates); benzoyl phosphate + H2O -> benzoate + phosphate; carbamoyl phosphate + H2O -> carbamate + phosphate; specifically catalyzes the hydrolysis of the carboxyl-phosphate bond of various acylphosphates; hydrolyzes the beta-aspartylphosphate formed during the action of membrane pumps; succinoyl phosphate + H2O -> succinate + phosphate
Inhibitors (-): phosphate (phosphate: competitive inhibition, muscular enzyme, native Ki: 2.29 mM, recombinant, expressed as fusion protein with glutathione S-transferase, Ki: 3.05); Urea (2.7 M: 50% inhibition, 8M: 100% inhibition, 90% of its original activity regained in the absence of urea)
Ki: 2700 mM for Urea
KM: kinetic data; 0.85 mM for benzoyl phosphate (muscular enzyme recombinant, expressed as fusion protein with glutathione S-transferase); 1.53 mM for benzoyl phosphate (muscular enzyme)
Specific activity: 4500 µmol/min/mg (muscular isoenzyme); 5000 µmol/min/mg (muscular isoenzyme, recombinant, expressed as fusion protein with glutathione S-transferase)
Localisation: cytoplasm
Source tissue: muscle
Post-translational modification: side-chain modification (muscular isoenzyme, acetylated at the N-terminus)
Molecular weight: 11360 Da (muscle, calculated from amino acid sequence)
pH optimum: muscle enzyme is very basic protein; 4.7-5.6 (muscular enzyme); 4.8-5.8 (muscular enzyme, recombinant, expressed as fusion protein with glutathione S-transferase); 5.3 (assay at)
Temperature optimum: 25 °C (assay at)
Thermal stability: 65 °C (muscular isoenzyme, fully denatured protein. Thermal denaturation is reversibel)
Stability: muscular enzyme, sensitive to urea: urea denaturation
Cloning: muscular isoenzyme as fusion protein with glutathione S-transferase, synthetic gene linked to the gene for glutathione S-transferase, expression in Escherichia coli strains DB1035 and TB1
Purification: muscular isoenzyme as fusion protein with glutathione S-transferase, subsequently cleaved to fully active acylphosphatase and further purified
Renaturation: renaturation after thermal denaturation, 65°C; renaturation after treatment with urea
Names used: two isoenzymatic forms: one prevalent in skeletal and cardiac muscle named muscle type, the other in red blood cells named erythrocyte or common type, even if both isoforms are expressed in all tissues

Taddei, N.; Modesti, A.; Bucciantini, M.; Stefani, M.; Magherini, F.; Vecchi, M.; Raugei, G.; Ramponi, G. Properties of N-terminus truncated and C-terminus mutated muscle acylphosphatases (1995), FEBS Lett., 362, 175-179.
Organisms: Homo sapiens
Protein: human; two different isoenzymes: skeletal muscle and erythrocyte enzyme; several mutants, wild-type, DELTA6 deletion mutant: lacking residues 1-6 at the N-terminus and mutated, R97Q and Y98Q, recombinant
Reaction and mechanism: an acylphosphate + H2O = a carboxylate + phosphate (catalytic mechanism)
Substrates and products: 1,3-diphosphoglycerate + H2O -> 3-phosphoglycerate + phosphate; acetyl phosphate + H2O -> acetate + phosphate; acylphosphate + H2O -> carboxylate + phosphate (specifically catalyzes the hydrolysis of the carboxyl-phosphate bond of various acylphosphates); benzoyl phosphate + H2O -> benzoate + phosphate; carbamoyl phosphate + H2O -> carbamate + phosphate; specifically catalyzes the hydrolysis of the carboxyl-phosphate bond of various acylphosphates; hydrolyzes phosphorylated intermediate formed during activity of membrane pump ATPase
Activators (+): Urea (R97Q mutant, at low urea concentration, sharp activation with maximum, about 50% activation at 3 M urea, followed by rapid inactivation: 6 M: 80% inhibition, 8 M: 100% inhibition)
Inhibitors (-): phosphate (phosphate, competitive inhibition, muscular isoenzyme, wild-type, Ki: 0.98 mM, R97Q Ki: 1.79 mM, Y98Q Ki: 1.17 mM, DELTA6 deletion mutant Ki: 1.19 mM); Urea (reversibel inhibition, wild-type and DELTA6 deletion mutant, 4.2 M: 50% inhibition, Y98Q, 3.8 M: 50% inhibition, R97Q, at low urea concentration sharp activation, maximum activation at 3 M: 50% activation, followed by rapid inactivation, 6 M: 80% inhibition, 8 M 100% inhibition; wild-type and mutants, urea inactivation studies)
KM: kinetic studies; 0.41 mM for benzoyl phosphate (Y98Q); 0.51 mM for benzoyl phosphate (wild-type, muscle); 0.55 mM for benzoyl phosphate (DELTA6 deletion mutant); 1.14 mM for benzoyl phosphate (R97Q)
Specific activity: 2500 µmol/min/mg (DELTA6 deletion mutant); 3600 µmol/min/mg (Y98Q); 4700 µmol/min/mg (R97Q); 7000 µmol/min/mg (wild-type, muscle)
Source tissue: muscle
Post-translational modification: side-chain modification (muscular isoenzyme, acetylated at the N-terminus)
Variants: DELTA1-6 deletion mutant (N-terminus truncated mutant lacks the first six residues: reduced specific activity and native-like structure); R97Q (reduced specific activity, kinetic and structural properties of R97Q mutant indicate possible role of Arg-97 in the stabilisation of the active site correct conformation, most likely via back-bone and side chain interactions with Arg-23, the residue involved in phosphate binding by the enzyme); Y98Q (reduced specific activity, kinetic and structural properties of Y98Q mutant indicate possible involvement of Tyr-98 in stabilisation of acylphosphatase overall structure)
pH optimum: muscle enzyme is very basic protein; 3.7-4.4 (R97Q); 4.7-5.9 (DELTA6 deletion mutant); 4.8-5.8 (wild-type, muscle); 5-5.9 (Y98Q); 5.3 (assay at)
Temperature optimum: 25 °C (assay at)
Stability: muscular enzyme, sensitive to urea: urea denaturation
Cloning: cDNA cloning, wild-type and mutated recombinant acylphosphatase, recombinant protein expression in Escherichia coli strain BL21; synthetic gene coding for human muscle enzyme, expressed in Escherichia coli strain BL21
Purification: recombinant wild-type and mutated acylphosphatases
Renaturation: renaturation after treatment with urea
Names used: two isoenzymatic forms: one prevalent in skeletal and cardiac muscle named muscle type, the other in red blood cells named erythrocyte or common type, even if both isoforms are expressed in all tissues

Modesti, A.; Taddei, N.; Chiti, F.; Bucciantini, M.; Magherini, F.; Rigacci, S.; Stefani, M.; Raugei, G.; Ramponi, G. Properties of Cys21-mutated muscle acylphosphatases (1996), J. Protein Chem., 15, 27-34.
Organisms: Homo sapiens
Protein: human; wild-type and Cys21 mutants: C21A and C21S
Reaction and mechanism: an acylphosphate + H2O = a carboxylate + phosphate (catalytic mechanism)
Substrates and products: 1,3-diphosphoglycerate + H2O -> 3-phosphoglycerate + phosphate; acylphosphate + H2O -> carboxylate + phosphate (specifically catalyzes the hydrolysis of the carboxyl-phosphate bond of various acylphosphates); benzoyl phosphate + H2O -> benzoate + phosphate; carbamoyl phosphate + H2O -> carbamate + phosphate; specifically catalyzes the hydrolysis of the carboxyl-phosphate bond of various acylphosphates; hydrolyzes the beta-aspartylphosphate formed during the action of membrane pumps; succinoyl phosphate + H2O -> succinate + phosphate
Inhibitors (-): Hg2+ (inhibition partially reactivated in the absence of Hg2+, mutant enzymes regained 65-85% of original activity, wild-type enzyme regained less than 50%); phosphate (phosphate, competitive inhibition, muscular isoenzyme, wild-type, Ki: 0.9 mM, C21A Ki: 0.9 mM, C21S Ki: 0.7 mM); Urea (8 M: 100% inhibition; wild-type and mutants, urea inactivation studies)
KM: kinetic data; 0.4 mM for benzoyl phosphate (C21A); 0.5 mM for benzoyl phosphate (wild-type, muscle); 0.8 mM for benzoyl phosphate (C21S)
Specific activity: 4300 µmol/min/mg (C21A); 5900 µmol/min/mg (C21S); 7000 µmol/min/mg (wild-type, muscle)
Source tissue: muscle
Variants: C21A (reduced specific activity, 60% compared with wild-type enzyme, kinetic and structural properties similar to those of wild-type recombinant enzyme, urea and thermal stabilities reduced: Cys21 possible involved in stabilization of enzyme active-site conformation, involved in enzyme structure stabilization, not involved in substrate binding); C21S (reduced specific activity, 85% compared with wild-type enzyme, kinetic and structural properties similar to those of wild-type recombinant enzyme, urea and thermal stabilities reduced: Cys21 possible involved in stabilization of enzyme active-site conformation, involved in enzyme structure stabilization, not involved in substrate binding)
pH optimum: muscle enzyme is very basic protein; 4.5-5.5 (C21A); 4.7-5.6 (C21S); 4.8-5.8 (wild-type, muscle)
Temperature optimum: 25 °C (assay at)
Thermal stability: thermal inactivation studies
Stability: muscular enzyme, sensitive to urea: urea denaturation
Cloning: wild-type and Cys21 mutants: C21A and C21S, expressed in Escherichia coli strain BL21
Purification: recombinant wild-type and Cys21 mutants: C21A and C21S
Renaturation: renaturation after treatment with urea
Names used: two isoenzymatic forms: one prevalent in skeletal and cardiac muscle named muscle type, the other in red blood cells named erythrocyte or common type, even if both isoforms are expressed in all tissues

Chiarugi, P.; Raugei, G.; Fiaschi, T.; Taddei, L.; Camici, G.; Ramponi, G. Characterization of a novel nucleolytic activity of acylphosphatases (1996), Biochem. Mol. Biol. Int., 40, 73-81.
Organisms: Bos taurus, Homo sapiens, Meleagris gallopavo
Protein: bovine; common type, CT, isoenzyme [Bos taurus]; human; recombinant and mutants, R23Q mutant [Homo sapiens]; turkey; muscle type, MT, isoenzyme [Meleagris gallopavo]
Reaction and mechanism: an acylphosphate + H2O = a carboxylate + phosphate (reaction mechanism) [Homo sapiens, Bos taurus]
Natural substrates and products: nucleolytic activity of muscle and common type isoform acylphosphatase on RNA and DNA is possible physiological activity of these isoenzymes in the cell [Meleagris gallopavo, Homo sapiens, Bos taurus]; acylphosphatase is active as a nuclease at pH ranging from 5.5 to 6.8 suggests that enzymes could play some role in apoptotic mechanisms [Meleagris gallopavo, Homo sapiens, Bos taurus]
Substrates and products: 1,3-diphosphoglycerate + H2O -> 3-phosphoglycerate + phosphate [Meleagris gallopavo, Homo sapiens, Bos taurus]; acylphosphate + H2O -> carboxylate + phosphate (specifically catalyzes the hydrolysis of the carboxyl-phosphate bond of various acylphosphates) [Meleagris gallopavo, Homo sapiens, Bos taurus]; benzoyl phosphate + H2O -> benzoate + phosphate [Meleagris gallopavo, Homo sapiens, Bos taurus]; carbamoyl phosphate + H2O -> carbamate + phosphate [Meleagris gallopavo, Homo sapiens, Bos taurus]; DNA + H2O -> ? (muscle type and common type hydrolyze double stranded DNA, high molecular weight human genomic DNA) [Homo sapiens]; DNA + H2O -> ? (DNAase activity, nucleolytic activity, exonucleolytic and endonucleolytic activity, in both muscle type, MT, and erythrocyte or common type, CT, isoenzymes) [Meleagris gallopavo, Homo sapiens, Bos taurus]; DNA + H2O -> ? (endonucleolytic activity on plasmid DNA, pRcCMV plasmid DNA, closed circular plasmid DNA, exonucleolytic activity on linear plasmid DNA) [Homo sapiens]; specifically catalyzes the hydrolysis of the carboxyl-phosphate bond of various acylphosphates [Meleagris gallopavo, Homo sapiens, Bos taurus]; nucleolytic, ribonucleolytic and deoxyribonucleolytic, activity, exonucleolytic and endonucleolytic activity, in both muscle type, MT, and erythrocyte or common type, CT, isoenzymes [Meleagris gallopavo, Homo sapiens, Bos taurus]; nucleic acids + H2O -> ? (nucleolytic activity, in both muscle type, MT, and erythrocyte or common type, CT, isoenzymes) [Meleagris gallopavo, Homo sapiens, Bos taurus]; poly (rA) + H2O -> ? (ribonucleolytic activity, in both muscle type, MT, and erythrocyte or common type, CT, isoenzymes) [Meleagris gallopavo, Homo sapiens, Bos taurus]; RNA + H2O -> ? (RNAase activity, ribonucleolytic activity, in both muscle type, MT, and erythrocyte or common type, CT, isoenzymes) [Meleagris gallopavo, Homo sapiens, Bos taurus]; RNA + H2O -> ? (Mg2+ dependent activity) [Meleagris gallopavo, Homo sapiens, Bos taurus]; succinoyl phosphate + H2O -> succinate + phosphate [Meleagris gallopavo, Homo sapiens, Bos taurus]
Metals and ions: divalent cations (nucleolytic activity, depends on) [Homo sapiens]; Mg2+ (Mg2+ dependent deoxyribonuclease and ribonuclease activity, required for nucleolytic activity) [Meleagris gallopavo, Homo sapiens, Bos taurus]; MgCl2 (Mg2+ dependent deoxyribonuclease and ribonuclease activity, required for activity) [Meleagris gallopavo, Homo sapiens, Bos taurus]; Mn2+ (DNAase activity, able to completely substitute Mg2+, required for nucleolytic activity) [Homo sapiens]; Ca2+ has no activating effect on the nucleolytic activity of acylphosphatase [Homo sapiens]; Zn2+ (DNAase activity, activation of nucleolytic activity, less effective compared with Mg2+) [Homo sapiens]
Inhibitors (-): EDTA (inhibition of ribonucleolytic and deoxyribonucleolytic activity of acylphosphatase) [Bos taurus, Meleagris gallopavo]; EDTA (1 mM: 100% inhibition of endonucleolytic activity of both isoforms; inhibition of ribonucleolytic and deoxyribonucleolytic activity of acylphosphatase) [Homo sapiens]; phosphate (phosphate: inhibition of nucleolytic activity) [Bos taurus, Meleagris gallopavo]; phosphate (phosphate, 1 mM: competitive inhibition of DNAase activity of muscle and common type acylphosphatase, no inhibition of ribonucleolytic activity; phosphate: inhibition of nucleolytic activity) [Homo sapiens]
Localisation: cytoplasm [Meleagris gallopavo, Homo sapiens, Bos taurus]
Source tissue: testis [Homo sapiens]; testis (common type enzyme) [Bos taurus]
Variants: R23Q (mutant of muscle type enzyme is totally inactive using benzoylphosphate as a substrate and not able to bind the phosphate moiety of that substrate) [Homo sapiens]; R23Q (mutant inactive on DNA, Arg23 possible has a central role for muscle type acylphosphatase activity on DNA) [Homo sapiens]
pH optimum: 5.5 (nucleolytic activity, assay at) [Homo sapiens]
pH range: 4.5-6.5 (Mg2+ dependent ribonucleolytic activity) [Homo sapiens]; 5-6.8 (Mg2+ dependent deoxyribonuclease and ribonuclease activity) [Meleagris gallopavo, Homo sapiens, Bos taurus]; 7 (Mg2+ dependent ribonucleolytic and deoxyribonucleolytic activity: no activity above pH 7.0) [Homo sapiens]
Temperature optimum: 37 °C (nucleolytic activity, assay at) [Homo sapiens]
Cloning: muscle type and common type isoenzymes, expression in Escherichia coli [Homo sapiens]
Purification: recombinant muscle type and common type isoenzymes [Homo sapiens]
Names used: two isoenzymatic forms: one prevalent in skeletal and cardiac muscle named muscle type, the other in red blood cells named erythrocyte or common type, even if both isoforms are expressed in all tissues [Meleagris gallopavo, Homo sapiens, Bos taurus]